CCL24: innate immunity interactions
Curated in InnateDB. Organism: Homo sapiens.

Complex of 3 interactors (physical association). experimental interaction detection, PMID 10733106; competition binding, eosinophil, PMID 9365122; nuclear magnetic resonance, PMID 10913244; monoclonal antibody blockade, monocyte-derived dendritic cell, PMID 12218106; competition binding, PMID 16102831